SKI complex

Organism: Homo sapiens

Subunits:
Helicase SKI2W (SKIV2L, UniProt Q15477), EC 3.6.4.-. Helicase; has ATPase activity. Component of the SKI complex which is thought to be involved in exosome-mediated RNA decay and associates with transcriptionally active genes in a manner dependent on PAF1 complex (PAF1C).
Tetratricopeptide repeat protein 37 (TTC37, UniProt Q6PGP7). Component of the SKI complex which is thought to be involved in exosome-mediated RNA decay and associates with transcriptionally active genes in a manner dependent on PAF1 complex (PAF1C).
WD repeat-containing protein 61 (WDR61, UniProt Q9GZS3). Component of the PAF1 complex (PAF1C) which has multiple functions during transcription by RNA polymerase II and is implicated in regulation of development and maintenance of embryonic stem cell pluripotency. PAF1C associates with RNA polymerase II through interaction with POLR2A CTD non-phosphorylated and 'Ser-2'- and 'Ser-5'-phosphorylated forms and is involved in transcriptional elongation, acting both indepentently and synergistically with TCEA1 and in cooperation with the DSIF complex and HTATSF1. PAF1C is required for transcription of Hox and Wnt target genes. PAF1C is involved in hematopoiesis and stimulates transcriptional activity of KMT2A/MLL1; it promotes leukemogenesis through association with KMT2A/MLL1-rearranged oncoproteins, such as KMT2A/MLL1-MLLT3/AF9 and KMT2A/MLL1-MLLT1/ENL. PAF1C is involved in histone modifications such as ubiquitination of histone H2B and methylation on histone H3 'Lys-4' (H3K4me3). PAF1C recruits the RNF20/40 E3 ubiquitin-protein ligase complex and the E2 enzyme UBE2A or UBE2B to chromatin which mediate monoubiquitination of 'Lys-120' of histone H2B (H2BK120ub1); UB2A/B-mediated H2B ubiquitination is proposed to be coupled to transcription. PAF1C is involved in mRNA 3' end formation probably through association with cleavage and poly(A) factors. In case of infection by influenza A strain H3N2, PAF1C associates with viral NS1 protein, thereby regulating gene transcription. Required for mono- and trimethylation on histone H3 'Lys-4' (H3K4me3), dimethylation on histone H3 'Lys-79' (H3K4me3). Required for Hox gene transcription. Component of the SKI complex which is thought to be involved in exosome-mediated RNA decay and associates with transcriptionally active genes in a manner dependent on PAF1C.